Rpl24: innate immunity interactions
Curated in InnateDB. Organism: Mus musculus.

Eed interacts with Rpl24 (physical association). coimmunoprecipitation, stem cell, embryo, PMID 24457600; affinity chromatography technology, PMID 24457600